Reactions of EC class 1.14.14 outside named pathways (BKMS-react) (part 5 of 5)

- ent-sandaracopimaradiene 3-hydroxylase (EC 1.14.14.70): ent-kaurene + [reduced NADPH-hemoprotein reductase] + O2 = 3alpha-hydroxy-ent-kaurene + [oxidized NADPH-hemoprotein reductase] + H2O
   note: natural substrates, protein
   ids: BRENDA BS429252
- albendazole monooxygenase (hydroxylating) (EC 1.14.14.74): albendazole + [reduced NADPH-hemoprotein reductase] + O2 = 4'-hydroxyalbendazole + [oxidized NADPH-hemoprotein reductase] + H2O
   note: natural substrates, protein
   ids: BRENDA BS442259
- jasmonoyl-L-amino acid 12-hydroxylase (EC 1.14.14.48); 12-hydroxyjasmonoyl-L-amino acid 12-hydroxylase (EC 1.14.14.49): jasmonoyl-L-isoleucine + [reduced NADPH-hemoprotein reductase] + O2 = 12-hydroxyjasmonoyl-L-isoleucine + [oxidized NADPH-hemoprotein reductase] + H2O
   note: natural substrates, protein
   ids: BRENDA BS440279
- flavanone 2-hydroxylase (EC 1.14.14.162): eriodictyol + [reduced NADPH-hemoprotein reductase] + O2 = 2-hydroxyeriodictyol + [oxidized NADPH-hemoprotein reductase] + H2O
   note: natural substrates, protein
   ids: BRENDA BS444316
- 12-hydroxyjasmonoyl-L-amino acid 12-hydroxylase (EC 1.14.14.49): 12-hydroxyjasmonoyl-L-isoleucine + [reduced NADPH-hemoprotein reductase] + O2 = 12-hydroxy-12-oxojasmonoyl-L-isoleucine + [oxidized NADPH-hemoprotein reductase] + H2O
   note: natural substrates, protein
   ids: BRENDA BS440068
- phylloquinone omega-hydroxylase (EC 1.14.14.78): menaquinone-4 + [reduced NADPH-hemoprotein reductase] + O2 = omega-hydroxymenaquinone-4 + [oxidized NADPH-hemoprotein reductase] + H2O
   note: natural substrates, protein
   ids: BRENDA BS429307
- ent-kaurene monooxygenase (EC 1.14.14.86): 16alpha-hydroxy-ent-kaurane + [reduced NADPH-hemoprotein reductase] + O2 = 16alpha-hydroxy-ent-kauranoate + [oxidized NADPH-hemoprotein reductase] + H2O
   note: natural substrates, protein
   ids: BRENDA BS442138
- beta-amyrin 28-monooxygenase (EC 1.14.14.126): uvaol + [reduced NADPH-hemoprotein reductase] + O2 = ursolic aldehyde + [oxidized NADPH-hemoprotein reductase] + H2O
   note: natural substrates, protein
   ids: BRENDA BS442591
- flavanoid 3',5'-hydroxylase (EC 1.14.14.81): leucocyanidin + [reduced NADPH-hemoprotein reductase] + O2 = leucodelphinidin + [oxidized NADPH-hemoprotein reductase] + H2O
   note: natural substrates, protein
   ids: BRENDA BS442458
- beta-amyrin 28-monooxygenase (EC 1.14.14.126): betulin + [reduced NADPH-hemoprotein reductase] + O2 = betulinic aldehyde + [oxidized NADPH-hemoprotein reductase] + H2O
   note: natural substrates, protein
   ids: BRENDA BS442339
- 11-oxo-beta-amyrin 30-oxidase (EC 1.14.14.115); beta-amyrin 28-monooxygenase (EC 1.14.14.126): maniladiol + [reduced NADPH-hemoprotein reductase] + O2 = cochalic acid + [oxidized NADPH-hemoprotein reductase] + H2O
   note: natural substrates, protein
   ids: BRENDA BS442471
- 11-oxo-beta-amyrin 30-oxidase (EC 1.14.14.115); beta-amyrin 28-monooxygenase (EC 1.14.14.126): oleanolic acid + [reduced NADPH-hemoprotein reductase] + O2 = cochalic acid + [oxidized NADPH-hemoprotein reductase] + H2O
   note: natural substrates, protein
   ids: BRENDA BS442498
- beta-amyrin 28-monooxygenase (EC 1.14.14.126): ursolic aldehyde + [reduced NADPH-hemoprotein reductase] + O2 = ursolic acid + [oxidized NADPH-hemoprotein reductase] + H2O
   note: natural substrates, protein
   ids: BRENDA BS442589
- beta-amyrin 28-monooxygenase (EC 1.14.14.126): alpha-amyrin + [reduced NADPH-hemoprotein reductase] + O2 = ursolate + [oxidized NADPH-hemoprotein reductase] + H2O
   note: natural substrates, protein
   ids: BRENDA BS430873
- unspecific monooxygenase (EC 1.14.14.1): indane + [reduced NADPH-hemoprotein reductase] + O2 = (S)-3-hydroxy-indane + [oxidized NADPH-hemoprotein reductase] + H2O
   note: natural substrates, protein
   ids: BRENDA BS440277
- pimeloyl-[acyl-carrier protein] synthase (EC 1.14.14.46): a (7R,8R)-7,8-dihydroxy-long-chain-acyl-[acyl-carrier protein] + reduced flavodoxin + O2 = a 7-oxoheptanoyl-[acyl-carrier protein] + an n-alkanal + oxidized flavodoxin + 2 H2O
   note: natural substrates, generic, protein
   ids: BRENDA BR50376
- (S)-limonene 3-monooxygenase (EC 1.14.14.99): (-)-(S)-limonene + [reduced NADPH-hemoprotein reductase] + O2 = (+)-trans-isopiperitenol + [oxidized NADPH-hemoprotein reductase] + H2O
   note: natural substrates, protein
   ids: BRENDA BS374951
- methyltetrahydroprotoberberine 14-monooxygenase (EC 1.14.14.97): (S)-cis-N-methylcanadine + [reduced NADPH-hemoprotein reductase] + O2 = allocryptopine + [oxidized NADPH-hemoprotein reductase] + H2O
   note: natural substrates, protein
   ids: BRENDA BS186709
- benzoate 4-monooxygenase (EC 1.14.14.92): benzoate + [reduced NADPH-hemoprotein reductase] + O2 = 2-hydro-1,2-dihydroxybenzoate + [oxidized NADPH-hemoprotein reductase] + H2O
   note: natural substrates, protein
   ids: BRENDA BS402500
- trimethyltridecatetraene synthase (EC 1.14.14.58): (3S)-(E,E)-geranyllinalool + [reduced NADPH-hemoprotein reductase] + O2 = (E,E)-4,8,12-trimethyltrideca-1,3,7,11-tetraene + but-1-en-3-one + [oxidized NADPH-hemoprotein reductase] + 2 H2O
   note: natural substrates, protein
   ids: BRENDA BS413147
- beta-amyrin 28-monooxygenase (EC 1.14.14.126): erythrodiol + [reduced NADPH-hemoprotein reductase] + O2 = oleanolate + [oxidized NADPH-hemoprotein reductase] + H2O
   note: natural substrates, protein
   ids: BRENDA BS442404
- 5beta-cholestane-3alpha,7alpha-diol 12alpha-hydroxylase (EC 1.14.14.139): 5beta-cholestan-3alpha,7alpha-diol + [reduced NADPH-hemoprotein reductase] + O2 = 5beta-cholestan-3alpha,7alpha,12alpha-triol + [oxidized NADPH-hemoprotein reductase] + H2O
   note: natural substrates, protein
   ids: BRENDA BS394668
- 17alpha-hydroxyprogesterone deacetylase (EC 1.14.14.32): 5alpha-pregnan-3alpha-ol-20-one + [reduced NADPH-hemoprotein reductase] + O2 = 17-hydroxy-5alpha-pregnan-3alpha-ol-20-one + [oxidized NADPH-hemoprotein reductase] + H2O
   note: natural substrates, protein
   ids: BRENDA BS432636
- unspecific monooxygenase (EC 1.14.14.1): macrolide YC-17 + [reduced NADPH-hemoprotein reductase] + O2 = methymycin + [oxidized NADPH-hemoprotein reductase] + H2O
   note: natural substrates, protein
   ids: BRENDA BS386563
- unspecific monooxygenase (EC 1.14.14.1): macrolide YC-17 + [reduced NADPH-hemoprotein reductase] + O2 = neomethymycin + [oxidized NADPH-hemoprotein reductase] + H2O
   note: natural substrates, protein
   ids: BRENDA BS386564
- unspecific monooxygenase (EC 1.14.14.1): macrolide YC-17 + [reduced NADPH-hemoprotein reductase] + O2 = novamethymycin + [oxidized NADPH-hemoprotein reductase] + H2O
   note: natural substrates, protein
   ids: BRENDA BS386565
- unspecific monooxygenase (EC 1.14.14.1): narbomycin + [reduced NADPH-hemoprotein reductase] + O2 = pikromycin + [oxidized NADPH-hemoprotein reductase] + H2O
   note: natural substrates, protein
   ids: BRENDA BS386605
- unspecific monooxygenase (EC 1.14.14.1): tetralin + [reduced NADPH-hemoprotein reductase] + O2 = (S)-4-hydroxy-tetralin + [oxidized NADPH-hemoprotein reductase] + H2O
   note: natural substrates, protein
   ids: BRENDA BS440408
- beta-amyrin 28-monooxygenase (EC 1.14.14.126): betulinic aldehyde + [reduced NADPH-hemoprotein reductase] + O2 = betulinic acid + [oxidized NADPH-hemoprotein reductase] + H2O
   note: natural substrates, protein
   ids: BRENDA BS442341
- beta-amyrin 28-monooxygenase (EC 1.14.14.126): lupeol + [reduced NADPH-hemoprotein reductase] + O2 = betulinate + [oxidized NADPH-hemoprotein reductase] + H2O
   note: natural substrates, protein
   ids: BRENDA BS431057
- phenylacetonitrile alpha-monooxygenase (EC 1.14.14.77): 4-hydroxyphenylacetonitrile + [reduced NADPH-hemoprotein reductase] + O2 = (2R)-hydroxy-(4-hydroxyphenyl)acetonitrile + [oxidized NADPH-hemoprotein reductase] + H2O
   note: natural substrates, protein
   ids: BRENDA BS442208
- psoralen synthase (EC 1.14.14.141): 5-hydroxymarmesin + [reduced NADPH-hemoprotein reductase] + O2 = bergaptol + acetone + [oxidized NADPH-hemoprotein reductase] + H2O
   note: natural substrates, protein
   ids: BRENDA BS387583
- 1,8-cineole 2-endo-monooxygenase (EC 1.14.14.133): 1,8-cineole + [reduced flavodoxin] + O2 = 2-endo-hydroxy-1,8-cineole + [oxidized flavodoxin] + H2O
   note: natural substrates, generic
   ids: BRENDA BR50102
- 22alpha-hydroxysteroid 23-monooxygenase (EC 1.14.14.147): typhasterol + [reduced NADPH-hemoprotein reductase] + O2 = castasterone + [oxidized NADPH-hemoprotein reductase] + H2O
   note: natural substrates, protein
   ids: BRENDA BS427554
- brassinosteroid 6-oxygenase (EC 1.14.14.179): 6alpha-hydroxy-6-deoxocastasterone + O2 + [reduced NADPH-hemoprotein reductase] = castasterone + 2 H2O + [oxidized NADPH-hemoprotein reductase]
   note: natural substrates, protein; natural substrates
   ids: BRENDA BS461495,BR53458
- flavanoid 3',5'-hydroxylase (EC 1.14.14.81): dihydroquercetin + [reduced NADPH-hemoprotein reductase] + O2 = 5'-hydroxydihydroquercetin + [oxidized NADPH-hemoprotein reductase] + H2O
   note: natural substrates, protein
   ids: BRENDA BS373100
- 17alpha-hydroxyprogesterone deacetylase (EC 1.14.14.32): 5alpha-dihydroprogesterone + [reduced NADPH-hemoprotein reductase] + O2 = 17alpha-hydroxy-5alpha-dihydroprogesterone + [oxidized NADPH-hemoprotein reductase] + H2O
   note: natural substrates, protein
   ids: BRENDA BS432635
- 17alpha-hydroxyprogesterone deacetylase (EC 1.14.14.32): 17-hydroxy-5alpha-pregnan-3alpha-ol-20-one + [reduced NADPH-hemoprotein reductase] + O2 = androsterone + [oxidized NADPH-hemoprotein reductase] + H2O
   note: natural substrates, protein
   ids: BRENDA BS432571
- flavanoid 3',5'-hydroxylase (EC 1.14.14.81): dihydrokaempferol + 2 [reduced NADPH-hemoprotein reductase] + 2 O2 = 3',5'-dihydroxy-dihydrokaempferol + 2 [oxidized NADPH-hemoprotein reductase] + 2 H2O
   note: natural substrates, protein
   ids: BRENDA BS386444
- sterol 14alpha-demethylase (EC 1.14.14.154): lanosterol + [reduced NADPH-hemoprotein reductase] + O2 = 4,4-dimethylcholesta-8,14,24-trien-3-ol + [oxidized NADPH-hemoprotein reductase] + H2O
   note: natural substrates, protein
   ids: BRENDA BS427474
- taxane 13alpha-hydroxylase (EC 1.14.14.106): taxa-4(20),11(12)-dien-5alpha-yl acetate + [reduced NADPH-hemoprotein reductase] + O2 = taxa-4(20),11(12)-dien-5alpha-yl-acetyl-13alpha-ol + [oxidized NADPH-hemoprotein reductase] + H2O
   note: natural substrates, protein
   ids: BRENDA BS386706
- taxane 13alpha-hydroxylase (EC 1.14.14.106): taxadien-5alpha-yl acetate + [reduced NADPH-hemoprotein reductase] + O2 = taxa-4(20),11(12)-dien-5alpha-yl-acetyl-13alpha-ol + [oxidized NADPH-hemoprotein reductase] + H2O
   note: natural substrates, protein
   ids: BRENDA BS386707
- averantin hydroxylase (EC 1.14.14.116): averantin + [reduced NADPH-hemoprotein reductase] + O2 = 5'-hydroxyaverantin + [oxidized NADPH-hemoprotein reductase] + H2O
   note: natural substrates, protein
   ids: BRENDA BS421914
- beta-amyrin 28-monooxygenase (EC 1.14.14.126): alpha-amyrin + [reduced NADPH-hemoprotein reductase] + O2 = uvaol + [oxidized NADPH-hemoprotein reductase] + H2O
   note: natural substrates, protein
   ids: BRENDA BS442266
- 2-hydroxy-1,4-benzoxazin-3-one monooxygenase (EC 1.14.14.110): 3-hydroxyindolin-2-one + [reduced NADPH-hemoprotein reductase] + O2 = 2,4-dihydroxy-2H-1,4-benzoxazin-3(4H)-one + [oxidized NADPH-hemoprotein reductase] + H2O
   note: natural substrates, protein
   ids: BRENDA BR49972
- benzoate 4-monooxygenase (EC 1.14.14.92): 3-hydroxybenzoate + [reduced NADPH-hemoprotein reductase] + O2 = 3,4-dihydroxybenzoate + [oxidized NADPH-hemoprotein reductase] + H2O
   note: natural substrates, protein
   ids: BRENDA BS288472
- pimeloyl-[acyl-carrier protein] synthase (EC 1.14.14.46): a (7S)-7-hydroxy-long-chain-acyl-[acyl-carrier protein] + reduced flavodoxin + O2 = a (7R,8R)-7,8-dihydroxy-long-chain-acyl-[acyl-carrier protein] + oxidized flavodoxin + H2O
   note: natural substrates, protein
   ids: BRENDA BR50375
- pimeloyl-[acyl-carrier protein] synthase (EC 1.14.14.46): a long-chain acyl-[acyl-carrier protein] + reduced flavodoxin + O2 = a (7S)-7-hydroxy-long-chain-acyl-[acyl-carrier protein] + oxidized flavodoxin + H2O
   note: natural substrates, protein
   ids: BRENDA BR50374
- beta-amyrin 28-monooxygenase (EC 1.14.14.126): lupeol + 3 [reduced NADPH-hemoprotein reductase] + 3 O2 = betulin + 3 [oxidized NADPH-hemoprotein reductase] + 4 H2O
   note: natural substrates, protein
   ids: BRENDA BS442467
- ent-kaurene monooxygenase (EC 1.14.14.86): (-)-kaurene + 3 [reduced NADPH-hemoprotein reductase] + 3 O2 = (-)-kaurenoic acid + 3 [oxidized NADPH-hemoprotein reductase] + 4 H2O
   note: natural substrates, protein
   ids: BRENDA BS385998
- flavanoid 3',5'-hydroxylase (EC 1.14.14.81): 2,3-(trans)-(+)-catechin + [reduced NADPH-hemoprotein reductase] + O2 = 2,3-(trans)-(+)-gallocatechin + [oxidized NADPH-hemoprotein reductase] + H2O
   note: natural substrates, protein
   ids: BRENDA BS442156
- steroid 22S-hydroxylase (EC 1.14.14.178): a C28 steroid + [reduced NADPH-hemoprotein reductase] + O2 = a (22S)-22-hydroxy-C28-steroid + [oxidized NADPH-hemoprotein reductase] + H2O
   note: natural substrates, protein
   ids: BRENDA BS461510
- brassinosteroid 6-oxygenase (EC 1.14.14.179): 3-dehydro-6-deoxoteasterone + O2 + [reduced NADPH-hemoprotein reductase] = 3-dehydroteasterone+ H2O + [oxidized NADPH-hemoprotein reductase]
   note: natural substrates, protein
   ids: BRENDA BS461477
- unspecific monooxygenase (EC 1.14.14.1): prostaglandin + [reduced NADPH-hemoprotein reductase] + O2 = 20-hydroxy-prostaglandin + [oxidized NADPH-hemoprotein reductase] + H2O
   note: natural substrates, protein
   ids: BRENDA BS375254
- vitamin D 25-hydroxylase (EC 1.14.14.24): calciferol + O2 + [reduced NADPH-hemoprotein reductase] = 25-hydroxy-vitamin D2 + [oxidized NADPH-hemoprotein reductase] + H2O
   note: natural substrates, protein
   ids: BRENDA BS434624
- 4-hydroxyphenylacetaldehyde oxime monooxygenase (EC 1.14.14.37): (Z)-3-methylbutanaloxime + [reduced NADPH-hemoprotein reductase] + O2 = 2-hydroxy-3-methylbutyronitrile + [oxidized NADPH-hemoprotein reductase] + 2 H2O
   note: natural substrates, protein
   ids: BRENDA BS374964
- unspecific monooxygenase (EC 1.14.14.1): avermectin + [reduced NADPH-hemoprotein reductase] + O2 = 4''-oxo-avermectin + [oxidized NADPH-hemoprotein reductase] + H2O
   note: natural substrates, generic, protein
   ids: BRENDA BS386377
- 5beta-cholestane-3alpha,7alpha-diol 12alpha-hydroxylase (EC 1.14.14.139): cholesterol + [reduced NADPH-hemoprotein reductase] + O2 = 12-hydroxycholesterol + [oxidized NADPH-hemoprotein reductase] + H2O
   note: natural substrates, protein
   ids: BRENDA BS386395
- unspecific monooxygenase (EC 1.14.14.1): elymoclavine + [reduced NADPH-hemoprotein reductase] + O2 = paspalic acid + [oxidized NADPH-hemoprotein reductase] + H2O
   note: natural substrates, protein
   ids: BRENDA BS386460
- unspecific monooxygenase (EC 1.14.14.1): giberellic acid GA4 + [reduced NADPH-hemoprotein reductase] + O2 = 16alpha,17-epoxy GA4 + [oxidized NADPH-hemoprotein reductase] + H2O
   note: natural substrates, protein
   ids: BRENDA BS386479
- steroid 17alpha-monooxygenase (EC 1.14.14.19): progesterone + [reduced NADPH-hemoprotein reductase] + O2 = 17alpha-hydroxyprogesterone + 16alpha-hydroxyprogesterone + [oxidized NADPH-hemoprotein reductase] + H2O
   note: natural substrates, protein
   ids: BRENDA BS427512
- taxadiene 5alpha-hydroxylase (EC 1.14.14.176): taxa-4(5),11(12)-diene + [reduced NADPH-hemoprotein reductase] + O2 = 5(12)-oxa-3(11)-cyclotaxane + [oxidized NADPH-hemoprotein reductase] + H2O
   note: natural substrates, protein
   ids: BRENDA BS399033
- 17alpha-hydroxyprogesterone deacetylase (EC 1.14.14.32): pregnenolone + reduced acceptor + O2 = 17alpha-hydroxypregnenolone + oxidized acceptor + H2O
   note: natural substrates, generic
   ids: BRENDA BS415730
- steroid 21-monooxygenase (EC 1.14.14.16): 17alpha-hydroxyprogesterone + [reduced NADPH-P450 reductase] + O2 = 11-deoxycortisol + [oxidized NADPH-P450 reductase] + H2O
   note: natural substrates, generic, protein
   ids: BRENDA BS427271
- heme oxygenase (biliverdin-producing) (EC 1.14.14.18): heme + AH2 + O2 = biliverdin + Fe2+ + CO + A + H2O
   note: natural substrates, generic
   ids: BRENDA BS394867
- cholesterol 24-hydroxylase (EC 1.14.14.25): cholesterol + reduced adrenodoxin + O2 = 24-hydroxycholesterol + oxidized adrenodoxin + H2O
   note: natural substrates, generic
   ids: BRENDA BS386396
- 17alpha-hydroxyprogesterone deacetylase (EC 1.14.14.32): 7-dehydro-pregnenolone + AH2 + O2 = 7-dehydro-17alpha-hydroxy-pregnenolone + A + H2O
   note: natural substrates, generic
   ids: BRENDA BS415576
- steroid 17alpha-monooxygenase (EC 1.14.14.19); 17alpha-hydroxyprogesterone deacetylase (EC 1.14.14.32): pregnenolone + AH2 + O2 = 17alpha-hydroxypregnenolone + A + H2O
   note: natural substrates, generic
   ids: BRENDA BS258004
- steroid 17alpha-monooxygenase (EC 1.14.14.19): 2 progesterone + 2 AH2 + 2 O2 = 17alpha-hydroxyprogesterone + 16alpha-hydroxyprogesterone + 2 A + 2 H2O
   note: natural substrates, generic
   ids: BRENDA BS394960
- steroid 17alpha-monooxygenase (EC 1.14.14.19); 17alpha-hydroxyprogesterone deacetylase (EC 1.14.14.32): progesterone + AH2 + O2 = 17alpha-hydroxyprogesterone + A + H2O
   note: natural substrates, generic
   ids: BRENDA BS394961
- 17alpha-hydroxyprogesterone deacetylase (EC 1.14.14.32): 17alpha-hydroxy-5alpha-dihydroprogesterone + [reduced NADPH-hemoprotein reductase] + O2 = 5alpha-androstanedione + acetate + [oxidized NADPH-hemoprotein reductase] + H2O
   note: natural substrates, protein
   ids: BRENDA BS432573
- 17alpha-hydroxyprogesterone deacetylase (EC 1.14.14.32): 7alpha-hydroxypregnenolone + [reduced NADPH-hemoprotein reductase] + O2 = 3beta-hydroxyandrost-5-en-17-one + acetate + [oxidized NADPH-hemoprotein reductase] + H2O
   note: natural substrates, protein
   ids: BRENDA BS398630
- 17alpha-hydroxyprogesterone deacetylase (EC 1.14.14.32): 17alpha-hydroxypregnenolone + AH2 + O2 = dehydroepiandrosterone + acetate + A + H2O
   note: natural substrates, generic
   ids: BRENDA BS415535
- 17alpha-hydroxyprogesterone deacetylase (EC 1.14.14.32): 7-dehydro-17alpha-hydroxypregnenolone + AH2 + O2 = 7-dehydro-dehydroepiandrosterone + acetate + A + H2O
   note: natural substrates, generic
   ids: BRENDA BS416463
- steroid 17alpha-monooxygenase (EC 1.14.14.19): progesterone + 2 AH2 + 2 O2 = androstenedione + acetate + 2 A + 2 H2O
   note: natural substrates, generic
   ids: BRENDA BS407298
- ent-kaurene monooxygenase (EC 1.14.14.86): ent-kaur-16-ene + 3 NADPH + [reduced NADPH-hemoprotein reductase] + O2 = ent-kaur-16-en-19-oate + [oxidized NADPH-hemoprotein reductase] + H2O
   note: natural substrates, protein
   ids: BRENDA BS442395
- vinorine hydroxylase (EC 1.14.14.104): more = more
   note: natural substrates, generic
   ids: BRENDA BS1440
- dibenzothiophene sulfone monooxygenase (EC 1.14.14.22): dibenzothiophene-5,5-dioxide + FMNH2 + O2 = 2'-hydroxybiphenyl-2-sulfinate + FMN-N5-oxide
   note: natural substrates
   ids: BRENDA BR52985
- 3,6-diketocamphane 1,2-monooxygenase (EC 1.14.14.155): (-)-bornane-2,5-dione + reduced rubredoxin + O2 + FMNH2 = (-)-5-oxo-1,2-campholide + FMN + H2O
   note: natural substrates
   ids: BRENDA BR48397
- dibenzothiophene monooxygenase (EC 1.14.14.21): 4,6-dimethyldibenzothiophene + 2 FMNH2 + 2 O2 = 4,6-dimethyldibenzothiophene-5,5-dioxide + 2 FMN + 2 H2O
   note: natural substrates
   ids: BRENDA BS434557
- dibenzothiophene monooxygenase (EC 1.14.14.21): benzothiophene + 2 FMNH2 + 2 O2 = benzothiophene-5,5-dioxide + 2 FMN + 2 H2O
   note: natural substrates
   ids: BRENDA BS434621
- bacterial luciferase (EC 1.14.14.3): decanal + FMNH + O2 = decanoic acid + FMN + H2O + light
   note: natural substrates, generic
   ids: BRENDA BS231413
- bacterial luciferase (EC 1.14.14.3): n-caprinaldehyde + FMNH2 + O2 = n-caprinoate + FMN + H2O + hv
   note: natural substrates, generic
   ids: BRENDA BS386588
- dibenzothiophene monooxygenase (EC 1.14.14.21): 2,8-dimethyldibenzothiophene + 2 FMNH2 + 2 O2 = 2,8-dimethyldibenzothiophene-5,5-dioxide + 2 FMN + 2 H2O
   note: natural substrates
   ids: BRENDA BS434515
- dibenzothiophene monooxygenase (EC 1.14.14.21): 2-ethyldibenzothiophene + 2 FMNH2 + 2 O2 = 2-ethyldibenzothiophene-5,5-dioxide + 2 FMN + 2 H2O
   note: natural substrates
   ids: BRENDA BS434520
- dibenzothiophene monooxygenase (EC 1.14.14.21): 3,4,6,7-tetramethyldibenzothiophene + 2 FMNH2 + 2 O2 = 3,4,6,7-tetramethyldibenzothiophene-5,5-dioxide + 2 FMN + 2 H2O
   note: natural substrates
   ids: BRENDA BS434532
- dibenzothiophene monooxygenase (EC 1.14.14.21): 3,4,6-trimethyldibenzothiophene + 2 FMNH2 + 2 O2 = 3,4,6-trimethyldibenzothiophene-5,5-dioxide + 2 FMN + 2 H2O
   note: natural substrates
   ids: BRENDA BS434533
- dibenzothiophene monooxygenase (EC 1.14.14.21): 3-ethyldibenzothiophene + 2 FMNH2 + 2 O2 = 3-ethyldibenzothiophene-5,5-dioxide + 2 FMN + 2 H2O
   note: natural substrates
   ids: BRENDA BS434546
- dibenzothiophene monooxygenase (EC 1.14.14.21): 4-methyldibenzothiophene + 2 FMNH2 + 2 O2 = 4-methyldibenzothiophene-5,5-dioxide + 2 FMN + 2 H2O
   note: natural substrates
   ids: BRENDA BS434562
- dibenzothiophene monooxygenase (EC 1.14.14.21); dibenzothiophene sulfone monooxygenase (EC 1.14.14.22): dibenzothiophene-5,5-dioxide + 2 FMNH2 + O2 = 2'-hydroxybiphenyl-2-sulfinate + 2 FMN + H2O
   note: natural substrates
   ids: BRENDA BS434651
- 4-(gamma-L-glutamylamino)butanoyl-[BtrI acyl-carrier protein] monooxygenase (EC 1.14.14.13): 4-(gamma-L-glutamylamino)butanoyl-[BtrI acyl-carrier protein] + FMNH2 + O2 = 4-(gamma-L-glutamylamino)-(2S)-2-hydroxybutanoyl-[BtrI acyl-carrier protein] + FMN + H2O
   note: natural substrates, protein
   ids: BRENDA BR50165
- bacterial luciferase (EC 1.14.14.3): fatty aldehyde + FMNH2 + O2 = fatty acid + FMN + H2O + hn
   note: natural substrates
   ids: BRENDA BS375125
- 4-hydroxyphenylacetate 3-monooxygenase (EC 1.14.14.9): 4-hydroxyphenylacetate + FMNH + O2 = 3,4-dihydroxyphenylacetate + FMN + H2O
   note: natural substrates
   ids: BRENDA BS427315
- bacterial luciferase (EC 1.14.14.3): tetradecanal + FMNH2 + O2 = tetradecanoate + FMN + H2O + hn
   note: natural substrates
   ids: BRENDA BS375327
- bacterial luciferase (EC 1.14.14.3): RCHO + FMNH2 + O2 = RCOOH + FMN + H2O + hv
   note: natural substrates, generic
   ids: BRENDA BS427519
- bacterial luciferase (EC 1.14.14.3): RCHO + FMNH2 + O2 = RCOOH + FMN + H2O + hnu
   note: natural substrates, generic
   ids: BRENDA BS394977
- bacterial luciferase (EC 1.14.14.3): RCHO + FMNH2 + O2 = RCOOH + FMN + H2O + hn
   note: natural substrates, generic
   ids: BRENDA BS375269
- alkanesulfonate monooxygenase (EC 1.14.14.5): an alkansulfonate + FMNH2 + O2 = an aldehyde + FMN + sulfite + H2O
   note: natural substrates, generic
   ids: BRENDA BS375043
- phenylalanine N-monooxygenase (EC 1.14.14.40); (methylsulfanyl)alkanaldoxime N-monooxygenase (EC 1.14.14.43); aromatic aldoxime N-monooxygenase (EC 1.14.14.45): 1-aci-nitro-2-(4-hydroxyphenyl)-ethane + 2-mercaptoethanol = (Z)-2-hydroxyethyl N-hydroxy-2-(4-hydroxyphenyl)ethanimidothioate + H2O
   note: natural substrates
   ids: BRENDA BS438054
- ent-sandaracopimaradiene 3-hydroxylase (EC 1.14.14.70): ent-sandaracopimaradiene + NADPH + H+ + O2 = ent-sandaracopimaradien-3beta-ol + NADP+ + H2O
   note: natural substrates
   ids: BRENDA BS429255
- docosahexaenoic acid omega-hydroxylase (EC 1.14.14.79): docosahexaenoate + NADPH + H+ + O2 = 22-hydroxydocosahexaenoate + NADP+ + H2O
   note: natural substrates
   ids: BRENDA BS427435
- sterol 14alpha-demethylase (EC 1.14.14.154): lanosterol + O2 + NADPH + H+ = 4,4-dimethyl-5alpha-cholesta-8,14,24-triene-3beta-ol + formate + NADP+ + H2O
   note: natural substrates
   ids: BRENDA BS394903
- ipsdienol synthase (EC 1.14.14.31): myrcene + NADPH + H+ + O2 = (4R)-(-)-ipsdienol + NADP+ + H2O
   note: natural substrates
   ids: BRENDA BS432857
- nicotine demethylase (EC 1.14.14.B11): nicotine + NADPH + O2 + H+ = nornicotine + formaldehyde + NADP+ + H2O
   note: natural substrates
   ids: BRENDA BS402793
- ipsdienol synthase (EC 1.14.14.31): myrcene + NADPH + H+ + O2 = ipsdienol + NADP+ + H2O
   note: natural substrates
   ids: BRENDA BS432859
- (R)-limonene 6-monooxygenase (EC 1.14.14.53): (+)-limonene + NADPH + H+ + O2 = (+)-trans-carveol + NADP+ + H2O
   note: natural substrates
   ids: BRENDA BS355938
- beta-amyrin 28-monooxygenase (EC 1.14.14.126): germanicol + 3 O2 + 3 NADPH + 3 H+ = morolate + 3 NADP+ + 4 H2O
   note: natural substrates
   ids: BRENDA BS444335
- cholesterol 7alpha-monooxygenase (EC 1.14.14.23): lathosterol + NADPH + H+ = 7-oxocholestanol + cholestanol-7alpha,8alpha-epoxide + NADP+ + H2O
   note: natural substrates
   ids: BRENDA BS424885
- beta-amyrin 28-monooxygenase (EC 1.14.14.126): alpha-amyrin + 3 O2 + 3 NADPH + 3 H+ = ursolate + 3 NADP+ + 4 H2O
   note: natural substrates
   ids: BRENDA BS444209
- valine N-monooxygenase (EC 1.14.14.38): L-valine + O2 + NADPH + H+ = (Z)-2-methylpropanal oxime + NADP+ + CO2 + H2O
   note: natural substrates
   ids: BRENDA BS427473
- valine N-monooxygenase (EC 1.14.14.38): L-isoleucine + O2 + NADPH + H+ = (Z)-2-methylbutanal oxime + NADP+ + CO2 + H2O
   note: natural substrates
   ids: BRENDA BS427464
- aflatoxin B synthase (EC 1.14.14.117): 8-O-methylsterigmatocystin + [reduced NADPH-hemoprotein reductase] + O2 = aflatoxin B1 + 2 NADP+ + methanol + [oxidized NADPH-hemoprotein reductase] + H2O + CO2
   note: natural substrates, protein
   ids: BRENDA BS421828
- 25/26-hydroxycholesterol 7alpha-hydroxylase (EC 1.14.14.29): cholest-5-ene-3beta,25-diol + NADPH + H+ + O2 = cholest-5-ene-3beta,7alpha,25-triol + NADP+ + H2O
   note: natural substrates
   ids: BRENDA BS375087
- 25/26-hydroxycholesterol 7alpha-hydroxylase (EC 1.14.14.29): cholest-5-ene-3beta,27-diol + NADPH + H+ + O2 = cholest-5-ene-3beta,7alpha,27-triol + NADP+ + H2O
   note: natural substrates
   ids: BRENDA BS375088
- beta-amyrin 28-monooxygenase (EC 1.14.14.126): beta-amyrin + 3 O2 + 3 NADPH + 3 H+ = oleanolate + 3 NADP+ + 4 H2O
   note: natural substrates
   ids: BRENDA BS444278
- beta-amyrin 28-monooxygenase (EC 1.14.14.126): lupeol + 3 O2 + 3 NADPH + 3 H+ = betulinate + 3 NADP+ + 4 H2O
   note: natural substrates
   ids: BRENDA BS444360
- taxoid 7beta-hydroxylase (EC 1.14.14.182): taxusin + O2 + NADPH + H+ = 7beta-hydroxytaxusin + NADP+ + H2O
   note: natural substrates
   ids: BRENDA BS418096
- averantin hydroxylase (EC 1.14.14.116): (1'S)-averantin + NADPH + H+ + O2 = (1'S,5'R)-5'-hydroxyaverantin + NADP+ + H2O
   note: natural substrates
   ids: BRENDA BS421723
- cholesterol 7alpha-monooxygenase (EC 1.14.14.23): 7-dehydrocholesterol + NADPH + H+ = 7-oxocholesterol + NADP+ + H2O
   note: natural substrates
   ids: BRENDA BS424620
- (S)-limonene 7-monooxygenase (EC 1.14.14.52): (-)-limonene + NADPH + O2 = perillyl alcohol + NADP+ + H2O
   note: natural substrates
   ids: BRENDA BS257986
- steroid 17alpha-monooxygenase (EC 1.14.14.19): progesterone + 2 NADPH + 2 H+ + 2 O2 = androstenedione + acetate + 2 NADP+ + 2 H2O
   note: natural substrates
   ids: BRENDA BS407302
- beta-amyrin 28-monooxygenase (EC 1.14.14.126): beta-amyrin + O2 + NADPH + H+ = erythrodiol + NADP+ + H2O
   note: natural substrates
   ids: BRENDA BS444279
- steroid 21-monooxygenase (EC 1.14.14.16): 17-hydroxyprogesterone + NADPH + O2 = corticosteroids + NADP+ + H2O
   note: natural substrates, generic
   ids: BRENDA BS369932
- 25/26-hydroxycholesterol 7alpha-hydroxylase (EC 1.14.14.29): 27-hydroxycholesterol + NADPH + H+ + O2 = 3beta,7alpha-dihydroxy-5-cholestenoic acid + NADP+ + H2O
   note: natural substrates
   ids: BRENDA BS427296
- nicotine demethylase (EC 1.14.14.B11): nicotine + NADPH + H+ = nornicotine + NADP+
   note: natural substrates
   ids: BRENDA BS442496
- (S)-limonene 7-monooxygenase (EC 1.14.14.52): (-)-(S)-limonene + NADPH + O2 = (-)-perillyl alcohol + NADP+ + H2O
   note: natural substrates
   ids: BRENDA BS374952
- heme oxygenase (biliverdin-producing) (EC 1.14.14.18): protoheme + reduced acceptor + O2 + Fe2+ = biliverdin-IX-alpha + CO + Fe3+ + acceptor + H2O
   note: natural substrates, generic
   ids: BRENDA BS440381
- steroid 17alpha-monooxygenase (EC 1.14.14.19); 17alpha-hydroxyprogesterone deacetylase (EC 1.14.14.32): progesterone + reduced acceptor + O2 = 17alpha-hydroxyprogesterone + acceptor + H2O
   note: natural substrates, generic
   ids: BRENDA BS415732
- heme oxygenase (hematinic acid-producing) (EC 1.14.14.B10): protoporphyrin IX + ascorbate + O2 = hematinic acid + a tripyrrole + Fe3+
   note: natural substrates, generic
   ids: BRENDA BS442520
- heme oxygenase (hematinic acid-producing) (EC 1.14.14.B10): heme + H2O2 = hematinic acid + a tripyrrole + Fe3+
   note: natural substrates, generic
   ids: BRENDA BR52494
- steroid 21-monooxygenase (EC 1.14.14.16): a steroid + electron donor + O2 = a 21-hydroxysteroid + oxidized electron donor + H2O
   note: natural substrates, generic
   ids: BRENDA BS369931
- steroid 22S-hydroxylase (EC 1.14.14.178): a C27-steroid + O2 + [reduced NADPH-hemoprotein reductase] = a (22S)-22-hydroxy-C27-steroid + 2 H2O + [oxidized NADPH-hemoprotein reductase]
   note: natural substrates
   ids: BRENDA BR53417
- steroid 22S-hydroxylase (EC 1.14.14.178): a C28-steroid + O2 + [reduced NADPH-hemoprotein reductase] = a (22S)-22-hydroxy-C28-steroid + 2 H2O + [oxidized NADPH-hemoprotein reductase]
   note: natural substrates
   ids: BRENDA BR53418
- steroid 22S-hydroxylase (EC 1.14.14.178): a C29-steroid + O2 + [reduced NADPH-hemoprotein reductase] = a (22S)-22-hydroxy-C29-steroid + 2 H2O + [oxidized NADPH-hemoprotein reductase]
   note: natural substrates
   ids: BRENDA BR48985
- 17alpha-hydroxyprogesterone deacetylase (EC 1.14.14.32): 17alpha-Hydroxypregnenolone = Dehydroepiandrosterone + acetaldehyde
   note: natural substrates
   ids: BRENDA BS1752
- bacterial luciferase (EC 1.14.14.3): luciferin + O2 + ATP = oxyluciferin + AMP + diphosphate + CO2 + light
   note: natural substrates, generic
   ids: BRENDA BS231420
- brassinolide synthase (EC 1.14.14.180): castasterone + O2 + [reduced NADPH-hemoprotein reductase] = brassinolide + 2 H2O + [oxidized NADPH-hemoprotein reductase]
   note: natural substrates
   ids: BRENDA BR53459